Iridovirus putative DNA-directed RNA polymerase subunit
KEGG ortholog K26371
Symbol: IIV6-454R

Functional classification
- KEGG Orthology (KO) > Brite Hierarchies > Viral protein families > Viral proteins
- Viral proteins > dsDNA viruses > Iridoviridae

Cross-references
- GO: 0003899

References
- Jakob NJ et al. Analysis of the first complete DNA sequence of an invertebrate iridovirus: coding strategy of the genome of Chilo iridescent virus. Virology 286:182-96 (2001) doi:10.1006/viro.2001.0963
